Cleavage of the damaged purine
Signed pathway graph from Reactome. Organism: Homo sapiens.

UniProt:P29372 MPG activates or gives rise to (+) DNA containing an MPG-bound apurinic/apyrimidinic site; 3-Methyladenine; Purine-6-ol
MPG glycosylase:3-methyladenine complex activates or gives rise to (+) DNA containing an MPG-bound apurinic/apyrimidinic site; 3-Methyladenine
MPG glycosylase:ethenoadenine complex activates or gives rise to (+) ethenoadenine; DNA containing an MPG-bound apurinic/apyrimidinic site
MPG glycosylase:hypoxanthine complex activates or gives rise to (+) DNA containing an MPG-bound apurinic/apyrimidinic site; Purine-6-ol
MYH glycosylase:adenine complex activates or gives rise to (+) DNA containing an MYH-bound apurinic/apyrimidinic site; 8-oxoguanine
OGG1 activates or gives rise to (+) DNA containing an hOGG1-bound apurinic/apyrimidinic site; 8-oxoguanine
hOGG1 glycosylase: formamidopyrimidine complex activates or gives rise to (+) formamidopyrimidine; DNA containing an hOGG1-bound apurinic/apyrimidinic site
hOGG1 glycosylase:8-oxo guanine complex activates or gives rise to (+) DNA containing an hOGG1-bound apurinic/apyrimidinic site; 8-oxoguanine
MUTYH activates or gives rise to (+) 8-oxoguanine

Genes (3): MPG, MUTYH, OGG1